Caption: Metabolic alterations in tumor cells. A Tumor cells phenotype in terms of glucose metabolism—the cells can undergo three pathways, the aerobic glycolysis with high glucose uptake from TME, high amount of lactate low levels of oxygen and high metabolic rates and increased proliferation; OXPHOS with low metabolic rate, low proliferative rates, high energy and high burning rates, with no competition for nutrients; and mixed phenotype with high plasticity in metabolic phenotype and mixed features from the previous two states. B The Krebs Cycle where the tumor cells are characterized by high levels of succinate and fumarate, multiple genetic and epigenetic events leading to IDH and FH mutations. C De novo fatty acid synthesis—the fatty acids becoming saturated leading to membrane rigidity, resistance to therapy, and oxidative stress; while the desaturation of the fatty acids leads to less rigid membranes, with high fluidity, increased cell motility and increased chances of invasion and more aggressive cells. D Mitochondrial dysfunctions–the cells can shift from quiescent metabolism with GSH production and ATP, to proliferative stage with increased glutamate production, GSH and nucleosides and ATP, and to a metastatic metabolic stage where high levels of ATP are produced, together with increased amounts of glutamate, GSH and nucleosides for accelerated cell division. Figure designed with Biorender
Paper: The crosstalk between epigenetics and metabolism in the malignant cell. Adrian Bogdan Tigu, et al. Discov Oncol. 2026 Dec;17(NA). PMC13253946, F1
Pathway figure: Metabolic alterations in tumor cells
